Category: Osteopetrosis
Organism: Homo sapiens
Source: UniProt keyword, keyword

Members (12):
- CA2, CLCN7, IKBKG, LRP5, MITF, OSTM1, PLEKHM1, SLC4A2, SNX10, TCIRG1, TNFRSF11A, TNFSF11